Operon: entS
Organism: Escherichia coli K-12 MG1655
Source: RegulonDB 14.5
Location: 622300-623550, forward strand
Promoter sequences: the transcription start is the capital letter

Genes in order:
1. entS (b0591): enterobactin exporter EntS

Transcription units:
- entS, from promoter entSp1 (sigma70), start -42 from entS, sequence ccatgataatgaaattaattatcgttatcgatcttatttggatatgttagcatgtgcagcCtaagaataggtatttaaaat; activated by [2Fe-2S] cluster; repressed by [2Fe-2S] cluster. Unrated evidence.
- entS, from promoter entSp2 (sigma70), start -47 from entS, sequence aacttccatgataatgaaattaattatcgttatcgatcttatttggatatgttagcatgtGcagcctaagaataggtattt. Unrated evidence.
